Organism: Bacteroides thetaiotaomicron VPI-5482
Source: RegPrecise 3
Regulator type: Transcription factor
Regulation mode: activator
Size: 9 genes in 2 operons
Method: comparative genomics reconstruction; positions are relative to the first gene's start codon

Regulated operons:
- sbp_Man-3-susC_Man-3-susD_Man-3-BT2624-manF2. Site: GTGTATTATAGCGACA-(5)-GTAAATATTTGTGCCA at -254 (score 9.4). Genes: sbp_Man-3 (BT2627): Six-beta-propeller protein, cell surface exposed, putatively involved in alpha-1,2-mannan binding; susC_Man-3 (BT2626): TonB-dependent outer membrane transporter of alpha-1,2-mannan oligosaccharides; susD_Man-3 (BT2625): Outer membrane polysaccharide binding protein for alpha-1,2-mannan oligosaccharides; BT2624: Hypothetical protein; manF2 (BT2623): Surface endo-alpha-1,6-mannanase, GH76 family.
- manB-BT2630-manF1-manX. Site: GTAAAGCTCCGTGCCA-(5)-GTTAATTTCAGCGACA at -132 (score 9.3). Genes: manB (BT2629): alpha-1,2/3-mannosidase, GH92 family; BT2630: Mannose-6-phosphatase; manF1 (BT2631): Periplasmic alpha-1,6-endo-mannanase, GH76 family; manX (BT2632): Periplasmic alpha-1,6-mannosidase (EC 3.2.1.-).

Regulon: HTCS_Man-1 regulon
Biological process: Alpha-mannans utilization
Effector: Alpha-mannans
Regulator family: [Other]
Regulator locus tag: BT2628
Regulog: HTCS_Man-1 - Bacteroidaceae
